Sterol biosynthesis: steps and enzymes across species

Class: Steroid biosynthesis. Curated in 8 organisms.

Members:
- Sterol 14-alpha demethylase (EC 1.14.14.154), 4 proteins: a 14alpha-methyl steroid + 3 reduced [NADPH--hemoprotein reductase] + 3 O2 = a Delta(14) steroid + formate + 3 oxidized [NADPH--hemoprotein reductase] + 4 H2O + 4 H(+); a 14alpha-methyl steroid + reduced [NADPH--hemoprotein reductase] + O2 = a 14alpha-hydroxymethyl steroid + oxidized [NADPH--hemoprotein reductase] + H2O + H(+); a 14alpha-hydroxymethyl steroid + reduced [NADPH--hemoprotein reductase] + O2 = a 14alpha-formyl steroid + oxidized [NADPH--hemoprotein reductase] + 2 H2O + H(+); a 14alpha-formyl steroid + reduced [NADPH--hemoprotein reductase] + O2 = a Delta(14) steroid + formate + oxidized [NADPH--hemoprotein reductase] + H2O + 2 H(+); lanosterol + 3 reduced [NADPH--hemoprotein reductase] + 3 O2 = 4,4-dimethyl-5alpha-cholesta-8,14,24-trien-3beta-ol + formate + 3 oxidized [NADPH--hemoprotein reductase] + 4 H2O + 4 H(+); lanosterol + reduced [NADPH--hemoprotein reductase] + O2 = 32-hydroxylanosterol + oxidized [NADPH--hemoprotein reductase] + H2O + H(+); 32-hydroxylanosterol + reduced [NADPH--hemoprotein reductase] + O2 = 32-oxolanosterol + oxidized [NADPH--hemoprotein reductase] + 2 H2O + H(+); 32-oxolanosterol + reduced [NADPH--hemoprotein reductase] + O2 = 4,4-dimethyl-5alpha-cholesta-8,14,24-trien-3beta-ol + formate + oxidized [NADPH--hemoprotein reductase] + H2O + 2 H(+); eburicol + 3 reduced [NADPH--hemoprotein reductase] + 3 O2 = 14-demethyleburicol + formate + 3 oxidized [NADPH--hemoprotein reductase] + 4 H2O + 4 H(+); eburicol + reduced [NADPH--hemoprotein reductase] + O2 = 32-hydroxyeburicol + oxidized [NADPH--hemoprotein reductase] + H2O + H(+); 32-hydroxyeburicol + reduced [NADPH--hemoprotein reductase] + O2 = 32-oxoeburicol + oxidized [NADPH--hemoprotein reductase] + 2 H2O + H(+); 32-oxoeburicol + reduced [NADPH--hemoprotein reductase] + O2 = 14-demethyleburicol + formate + oxidized [NADPH--hemoprotein reductase] + H2O + 2 H(+)
- Probable 3-beta-hydroxysteroid-Delta(8),Delta(7)-isomerase (EC 5.3.3.5), 2 proteins: lathosterol = 5alpha-cholest-8-en-3beta-ol
- 24-methylenesterol C-methyltransferase 2 (EC 2.1.1.143), 2 proteins: 24-methylidenelophenol + S-adenosyl-L-methionine = (Z)-24-ethylidenelophenol + S-adenosyl-L-homocysteine + H(+)
- Cytochrome P450 710A1 (EC 1.14.19.41), 1 protein: 5-dehydroepisterol + NADPH + O2 + H(+) = ergosta-5,7,22,24(28)-tetraen-3beta-ol + NADP(+) + 2 H2O
- Cytochrome P450 710A2 (EC 1.14.19.41), 1 protein: 5-dehydroepisterol + NADPH + O2 + H(+) = ergosta-5,7,22,24(28)-tetraen-3beta-ol + NADP(+) + 2 H2O
- Cytochrome P450 710A4 (EC 1.14.19.41), 1 protein: 5-dehydroepisterol + NADPH + O2 + H(+) = ergosta-5,7,22,24(28)-tetraen-3beta-ol + NADP(+) + 2 H2O
- Cycloartenol-C-24-methyltransferase (EC 2.1.1.41), 1 protein: cycloartenol + S-adenosyl-L-methionine = 24-methylenecycloartanol + S-adenosyl-L-homocysteine + H(+)
- 24-methylenesterol C-methyltransferase 3 (EC 2.1.1.143), 1 protein: 24-methylidenelophenol + S-adenosyl-L-methionine = (Z)-24-ethylidenelophenol + S-adenosyl-L-homocysteine + H(+)
- Cytochrome P450 710A11 (EC 1.14.19.41), 1 protein: 5-dehydroepisterol + NADPH + O2 + H(+) = ergosta-5,7,22,24(28)-tetraen-3beta-ol + NADP(+) + 2 H2O
- Cycloartenol-C-24-methyltransferase 1 (EC 2.1.1.41), 1 protein: zymosterol + S-adenosyl-L-methionine = fecosterol + S-adenosyl-L-homocysteine + H(+)
- Sterol 14-alpha demethylase rstn2 (EC 1.14.14.154), 1 protein: a 14alpha-methyl steroid + 3 reduced [NADPH--hemoprotein reductase] + 3 O2 = a Delta(14) steroid + formate + 3 oxidized [NADPH--hemoprotein reductase] + 4 H2O + 4 H(+); a 14alpha-methyl steroid + reduced [NADPH--hemoprotein reductase] + O2 = a 14alpha-hydroxymethyl steroid + oxidized [NADPH--hemoprotein reductase] + H2O + H(+); a 14alpha-hydroxymethyl steroid + reduced [NADPH--hemoprotein reductase] + O2 = a 14alpha-formyl steroid + oxidized [NADPH--hemoprotein reductase] + 2 H2O + H(+); a 14alpha-formyl steroid + reduced [NADPH--hemoprotein reductase] + O2 = a Delta(14) steroid + formate + oxidized [NADPH--hemoprotein reductase] + H2O + 2 H(+); lanosterol + 3 reduced [NADPH--hemoprotein reductase] + 3 O2 = 4,4-dimethyl-5alpha-cholesta-8,14,24-trien-3beta-ol + formate + 3 oxidized [NADPH--hemoprotein reductase] + 4 H2O + 4 H(+); lanosterol + reduced [NADPH--hemoprotein reductase] + O2 = 32-hydroxylanosterol + oxidized [NADPH--hemoprotein reductase] + H2O + H(+); 32-hydroxylanosterol + reduced [NADPH--hemoprotein reductase] + O2 = 32-oxolanosterol + oxidized [NADPH--hemoprotein reductase] + 2 H2O + H(+); 32-oxolanosterol + reduced [NADPH--hemoprotein reductase] + O2 = 4,4-dimethyl-5alpha-cholesta-8,14,24-trien-3beta-ol + formate + oxidized [NADPH--hemoprotein reductase] + H2O + 2 H(+); eburicol + 3 reduced [NADPH--hemoprotein reductase] + 3 O2 = 14-demethyleburicol + formate + 3 oxidized [NADPH--hemoprotein reductase] + 4 H2O + 4 H(+); eburicol + reduced [NADPH--hemoprotein reductase] + O2 = 32-hydroxyeburicol + oxidized [NADPH--hemoprotein reductase] + H2O + H(+); 32-hydroxyeburicol + reduced [NADPH--hemoprotein reductase] + O2 = 32-oxoeburicol + oxidized [NADPH--hemoprotein reductase] + 2 H2O + H(+); 32-oxoeburicol + reduced [NADPH--hemoprotein reductase] + O2 = 14-demethyleburicol + formate + oxidized [NADPH--hemoprotein reductase] + H2O + 2 H(+)
- 4beta-methylsterol monooxygenase (EC 1.14.13.246), 1 protein: a 3beta-hydroxy-4,4-dimethylsteroid + 3 NADH + 3 O2 + 2 H(+) = a 3beta-hydroxy-4alpha-methylsteroid-4beta-carboxylate + 3 NAD(+) + 4 H2O; 4,4-dimethyl-5alpha-cholesta-8,24-dien-3beta-ol + 3 NADH + 3 O2 + 2 H(+) = 4beta-carboxy-4alpha-methyl-5alpha-cholesta-8,24-dien-3beta-ol + 3 NAD(+) + 4 H2O; a 3beta-hydroxy-4,4-dimethylsteroid + NADH + O2 + H(+) = a 3beta-hydroxy-4beta-hydroxymethyl-4alpha-methylsteroid + NAD(+) + H2O; a 3beta-hydroxy-4beta-hydroxymethyl-4alpha-methylsteroid + NADH + O2 + H(+) = a 3beta-hydroxy-4beta-formyl-4alpha-methylsteroid + NAD(+) + 2 H2O; a 3beta-hydroxy-4beta-formyl-4alpha-methylsteroid + NADH + O2 = a 3beta-hydroxy-4alpha-methylsteroid-4beta-carboxylate + NAD(+) + H2O; 4,4-dimethyl-5alpha-cholesta-8,24-dien-3beta-ol + NADH + O2 + H(+) = 4beta-hydroxymethyl-4alpha-methylzymosterol + NAD(+) + H2O; 4beta-hydroxymethyl-4alpha-methylzymosterol + NADH + O2 + H(+) = 4beta-formylmethyl-4alpha-methyl-5alpha-cholesta-8,24-dien-3beta-ol + NAD(+) + 2 H2O; 4beta-formylmethyl-4alpha-methyl-5alpha-cholesta-8,24-dien-3beta-ol + NADH + O2 = 4beta-carboxy-4alpha-methyl-5alpha-cholesta-8,24-dien-3beta-ol + NAD(+) + H2O
- Sterol demethylase protein B (EC 1.1.1.270, 1.1.1.417), 1 protein: a 3beta-hydroxy-4alpha-methylsteroid-4beta-carboxylate + NAD(+) = a 4alpha-methyl-3-oxosteroid + CO2 + NADH; a 3beta-hydroxy-4alpha-methylsteroid-4beta-carboxylate + NADP(+) = a 4alpha-methyl-3-oxosteroid + CO2 + NADPH; 4beta-carboxy-4alpha-methyl-5alpha-cholesta-8,24-dien-3beta-ol + NAD(+) = 3-dehydro-4alpha-methylzymosterol + CO2 + NADH; 4beta-carboxy-4alpha-methyl-5alpha-cholesta-8,24-dien-3beta-ol + NADP(+) = 3-dehydro-4alpha-methylzymosterol + CO2 + NADPH; 3-dehydro-4alpha-methylzymosterol + NADPH + H(+) = 4alpha-methylzymosterol + NADP(+)
- Probable cycloartenol-C-24-methyltransferase 1 (EC 2.1.1.41), 1 protein: zymosterol + S-adenosyl-L-methionine = fecosterol + S-adenosyl-L-homocysteine + H(+)
